Pathway figure: Regulation of xenobiotic metabolism by AhR and NRF2
Paper: When NRF2 Talks, Who's Listening?. Nobunao Wakabayashi, et al. Antioxid Redox Signal. 2010 Dec 1;13(11):1649-1663. PMC2966480, F2
Automatic matches of the figure's words to Mus musculus gene names (unchecked): Ahr, Arnt, 106821731

Caption: Regulation of xenobiotic metabolism by AhR and NRF2. Xenobiotics are metabolized by cytochrome P450s (CYPs) into intermediates that are reactive or nonreactive. Reactive intermediates can be metabolized by cytoprotective enzymes into less-toxic and often readily excretable products. When activated by a ligand, AhR in the cytoplasm complexes with ARNT and translocates into the nucleus and induces the transcription of CYPs by binding to the xenobiotic response elements (XREs) in the promoters of target genes. NRF2 bound to KEAP1 in the cytoplasm translocates into the nucleus when the pathway is activated by exogenous or endogenous electrophilic or free radical stresses, and binds to the antioxidant response elements (AREs) to induce transcription of cytoprotective genes.
